Reaction: Delta(9)-tetrahydrocannabinolate + H2O2 = cannabigerolate + O2
Mass and charge balanced.
Compounds:
- Delta(9)-tetrahydrocannabinolate (MNXM13309; chebi:66963), C22H29O4, charge -1, SMILES CCCCCC1=CC2=C(C(O)=C1C(=O)[O-])[C@@H]1C=C(C)CC[C@H]1C(C)(C)O2
- H2O2 (MNXM732620; chebi:16240), H2O2, charge 0, SMILES [H]OO[H]
- cannabigerolate (MNXM7146; chebi:66962), C22H31O4, charge -1, SMILES CCCCCC1=CC(O)=C(C/C=C(\C)CCC=C(C)C)C(O)=C1C(=O)[O-]
- O2 (MNXM735438; chebi:15379), O2, charge 0, SMILES O=O

The same reaction in each source database:
- KEGG: Cannabigerolate + Oxygen <=> Delta9-Tetrahydrocannabinolate + Hydrogen peroxide
- MetaCyc: cannabigerolate + dioxygen => Delta9-tetrahydrocannabinolate + hydrogen peroxide
- Rhea: cannabigerolate + O2 = Delta(9)-tetrahydrocannabinolate + H2O2
- ModelSEED: O2 + CBGA = H2O2 + 1-hydroxy-6,6,9-trimethyl-3-pentyl-6a,7,8,10a-tetrahydro-6H-benzo[c]chromene-2-carboxylic acid

Names: cannabigerolate:oxygen oxidoreductase (cyclizing, Delta9-tetrahydrocannabinolate-forming); RXN-7854.c; tetrahydrocannabinolic acid synthase
EC numbers: 1.21.3.7 (tetrahydrocannabinolic acid synthase); 1.3.3.-
Source identifiers: KEGG R12101, MetaCyc RXN-7854, Rhea 34135, ModelSEED rxn24479
MetaNetX MNXR122060
